a bacteriochlorophyllide c (cpd41742) in ModelSEED biochemistry

formula C32H29MgN4O4R2, charge -1; SMILES *CC1=C(C)C2=[N+]3C1=Cc1c(*)c4c5[n]1[Mg-2]31[n]3c(c(C(C)O)c(C)c3=C(C)C3=[N+]1C(=C5CC4=O)[C@@H](CCC(=O)[O-])[C@@H]3C)=C2

ChEBI 90965

Formed in:
- S-Adenosyl-L-methionine + a bacteriochlorophyllide d <=> S-Adenosyl-homocysteine + H+ + a bacteriochlorophyllide c (rxn52759)
Consumed in:
- H2O + S-Adenosyl-L-methionine + a bacteriochlorophyllide c <=> L-Methionine + H+ + 5'-Deoxyadenosine + a 7(1)-hydroxybacteriochlorophyllide c (rxn52755)
- H2O + 2 S-Adenosyl-L-methionine + a bacteriochlorophyllide c <=> 2 L-Methionine + 2 H+ + 2 5'-Deoxyadenosine + a bacteriochlorophyllide e (rxn53289)